Enzyme: ROCK-subfamily protein kinase
EC 2.7.11.39
Also called: ROCK; Rho Kinase; ROCK1; ROCK2; rok; let-402; ROCK-I (gene name); ROCK-II (gene name)

## Reactions in KEGG
- ATP + [Protein]-L-serine <=> ADP + [Protein]-O-phospho-L-serine (R13188)
- ATP + [Protein]-L-threonine <=> ADP + [Protein]-O-phospho-L-threonine (R13189)

## Orthologs
- Rho-associated protein kinase 1 (ROCK1, K04514): human ROCK1, ROCK2
- Rho-associated protein kinase 2 (ROCK2, K17388): human ROCK2
